Pathway figure: Hormone-related pathways enriched in DEGs of the brain and gonads
Paper: Genomic and transcriptomic insights into molecular basis of sexually dimorphic nuptial spines in Leptobrachium leishanense. Jun Li, et al. Nat Commun. 2019;10:5551. PMC6895153, F5
Automatic matches of the figure's words to Homo sapiens gene names (unchecked): FSHR, PRL, LHCGR, IH, TSHR, TPM1, GHR, PRLR, STAR, CYP11A1, CYP17A1, CYP19A1

Caption: Hormone-related pathways enriched in DEGs of the brain and gonads. a An illustration of the neuroactive ligand–receptor interaction pathway. The red boxes are ortholog genes that are highly expressed in male brains at stage B. The heatmap shows the expression levels of five genes across six brain samples. fsh follicle-stimulating hormone, lh luteinizing hormone, tsh thyroid-stimulating hormone, gh growth hormone. b An illustration of the sex steroid biosynthesis pathway revised from the map00140 in the KEGG database. The red boxes are enzymes that are highly expressed in male testes at stage B. The heatmap shows the expression levels of four genes across six gonad samples. star steroidogenic acute regulatory protein, cyp11a1 cytochrome P450 side-chain cleavage enzyme (P450scc), cyp17a1 cytochrome P450 17α-hydroxylase/17,20-lyase (P450c17), hsd3b 3β-hydroxysteroid dehydrogenase, DHEA dehydroepiandrosterone, 5α-DHT 5α-dihydrotestosterone, OMM outer mitochondrial membrane, IMM inner mitochondrial membrane.
